Pathway signaling network generated from the genes located within the top 100 most differentially methylated CpG islands
Genome-Wide CpG Island Methylation Profiles of Cutaneous Skin with and without HPV Infection. Laith N. AL-Eitan, et al. Int J Mol Sci. 2019 Oct;20(19):4822. PMC6801420, F5

Pathway signaling network generated from the genes located within the top 100 most differentially methylated CpG islands. Five genes (GRB2, GNB1, NTRK1, AXIN1, and SKI) have a minimum of 12 connectivities.

Text mining of the figure suggests these Homo sapiens genes: NTF4, SMO, FRS2, CER1, FLT3, ALK, PCM1, DTNB, SHC1, SH2B1, GAB1, MAPT, GAB2, SRC, SHC3, TNKS, ARHGAP32, IRS1, CBL, CBLB, VAV1, PTPN6, GNAS, DYRK1A, PPP1CA, TNKS2, APC, DGKZ, ARC, PAK4, PRKCA, STK11, EIF4G1, RNF111, TAF12, MGMT, TFE3, SKI, MLLT1, JUN, KLF16, YAP1, ATF2, EP300, TEAD2, CD28, TTBK1, GSK3B
